TMPO (thymopoietin)
Signalling relations curated in SPIKE. Organism: Homo sapiens.

Interacts with: LMNA (IP) [PMID 16713569]; PXN (IP) [PMID 16713569]; AKAP8L (IP) [PMID 16713569]; SGTA (IP) [PMID 16713569]; MED19 (Y2H) [PMID 17145710]; ABL1 [PMID 17474147]; CTNNB1 (IP) [PMID 16858403]; MED26 (Y2H) [PMID 17145710]; MED9 (Y2H) [PMID 17145710]; MED29 (Y2H) [PMID 17145710]; FYN [PMID 17474147]; USP7 (IP) [PMID 16713569]; RB1 (IP) [PMID 16713569]; LMNB1 (IP) [PMID 16713569]; BANF1 (IP) [PMID 16713569]; NCK1 [PMID 17474147]